MNXR106469: reaction in the MetaNetX namespace

Reaction: Peroxidase = heme b
Not balanced or not checked.
Compounds:
- Peroxidase (MNXM12619; chebi:8027)
- heme b (MNXM249; chebi:60344), C34H30FeN4O4, charge -2, SMILES C=CC1=C(C)C2=CC3=C(C=C)C(C)=C4C=C5C(C)=C(CCC(=O)[O-])C6=[N+]5[Fe-2]5(N7C(=CC1=[N+]25)C(C)=C(CCC(=O)[O-])C7=C6)N43

The same reaction in each source database:
- KEGG R00314: Heme <=> Peroxidase
